DNA-directed RNA polymerase I subunit RPA43 (gene TWISTNB, UniProt Q3B726, HMDBP11910, locus 7p21.1); also called Twist neighbor protein

Organism: Homo sapiens
Specific function: DNA-dependent RNA polymerase catalyzes the transcription of DNA into RNA using the four ribonucleoside triphosphates as substrates. Component of RNA polymerase I which synthesizes ribosomal RNA precursors. Through its association with RRN3/TIF-IA may be involved in recruitment of Pol I to rDNA promoters.

Reactions
reaction R00435 (experimental data)
reaction R00441 (experimental data)
reaction R00442 (experimental data)
reaction R00443 (experimental data)

Associated metabolites
Adenosine triphosphate; Pyrophosphate; Guanosine triphosphate; Cytidine triphosphate; Uridine triphosphate

Pathways
Purine metabolism (map00230); Pyrimidine metabolism (map00240); RNA polymerase (map03020)

Gene Ontology
Biological process: transcription, DNA-dependent
Cellular component: nucleolus; microtubule cytoskeleton
Molecular function: DNA-directed RNA polymerase activity